A human disease entry

## Genes
- SMG9 (SMG9 nonsense mediated mRNA decay factor)

This disease is Heart and brain malformation syndrome.
KEGG disease H02364
Category: Congenital malformation

Heart and brain malformation syndrome (HBMS) is a multiple congenital anomaly syndrome, characterized by craniofacial dysmorphism, congenital heart disease, and brain malformation. Mutations in SMG9, encoding an essential component of nonsense-mediated decay (NMD) machinery, cause this disease.

## Classification
- Human diseases in ICD-11 classification > 20 Developmental anomalies > Multiple developmental anomalies or syndromes > LD2F  Syndromes with multiple structural anomalies, without predominant body system involvement

## Cross-references
- ICD-11: LD2F.1Y
- OMIM: 616920

## References
- Shaheen R et al. Mutations in SMG9, Encoding an Essential Component of Nonsense-Mediated Decay Machinery, Cause a Multiple Congenital Anomaly Syndrome in Humans and Mice. Am J Hum Genet 98:643-52 (2016) doi:10.1016/j.ajhg.2016.02.010
